Data on one enzyme class from the literature (BRENDA) (part 6 of 15)

Inhibitors (-) (continued):
- Map205 (Map205 can stabilize Polo and inhibit its cellular activity in vivo); Drosophila melanogaster [Archambault 2008]
- matrimony (the matrimony protein acts as a negative regulator of polo during the later stages of G2 arrest during meiosis); Drosophila melanogaster [Xiang 2007]
- methyl 2-[(3-carbamoyl-1-methyl-4,5-dihydro-1H-pyrazolo[4,3-h]quinazolin-8-yl)amino]benzoate; Homo sapiens [Beria 2010]
- methyl 5-(5,6-dimethoxy-1H-benzo[3,4]cyclobuta[1,2-d]imidazol-1-yl)-3-[[2-(trifluoromethyl)phenyl]methoxy]thiophene-2-carboxylate (GSK1030058A); Schistosoma mansoni [Long 2016]
- Mn2+ (10 mM Ca2+ inhibits the enzyme activity, 5 mM is used in assay conditions); Saccharomyces cerevisiae [Chauhan 2019]
- morin; Homo sapiens [Chopra 2010]
- morin (enzymatic inhibitor); Mammalia [Schmit 2010]
- N,1-dimethyl-8-(phenylamino)-4,5-dihydro-1H-pyrazolo[4,3-h]quinazoline-3-carboxamide; Homo sapiens [Beria 2010]
- N-(2-(3-(1H-benzo[d]imidazol-1-yl)propoxy)phenyl)-2-methylbenzamide; Homo sapiens [Chen 2015]
- N-(2-(3-(1H-benzo[d]imidazol-1-yl)propoxy)phenyl)-2-nitrobenzamide; Homo sapiens [Chen 2015]
- N-(2-(3-(1H-benzo[d]imidazol-1-yl)propoxy)phenyl)-4-chlorobenzylaniline; Homo sapiens [Chen 2015]
- N-(2-(3-(1H-benzo[d]imidazol-1-yl)propoxy)phenyl)-4-methoxybenzamide; Homo sapiens [Chen 2015]
- N-(2-(3-(1H-benzo[d]imidazol-1-yl)propoxy)phenyl)-4-methoxybenzylaniline; Homo sapiens [Chen 2015]
- N-(2-(3-(1H-benzo[d]imidazol-1-yl)propoxy)phenyl)-4-methylbenzamide; Homo sapiens [Chen 2015]
- N-(2-(3-(1H-benzo[d]imidazol-1-yl)propoxy)phenyl)-4-methylbenzylaniline; Homo sapiens [Chen 2015]
- N-(2-(3-(1H-benzo[d]imidazol-1-yl)propoxy)phenyl)-4-nitrobenzamide; Homo sapiens [Chen 2015]
- N-(2-(3-(1H-benzo[d]imidazol-1-yl)propoxy)phenyl)-4-nitrobenzylaniline; Homo sapiens [Chen 2015]
- N-(2-(3-(1H-benzo[d]imidazol-1-yl)propoxy)phenyl)-acetamide; Homo sapiens [Chen 2015]
- N-(2-(3-(1H-benzo[d]imidazol-1-yl)propoxy)phenyl)-benzamide; Homo sapiens [Chen 2015]
- N-(2-(3-(1H-benzo[d]imidazol-1-yl)propoxy)phenyl)-benzylaniline; Homo sapiens [Chen 2015]
- N-(2-(3-(1H-indol-1-yl)propoxy)phenyl)-2-methylbenzamide; Homo sapiens [Chen 2015]
- N-(2-(3-(1H-indol-1-yl)propoxy)phenyl)-2-nitrobenzamide; Homo sapiens [Chen 2015]
- N-(2-(3-(1H-indol-1-yl)propoxy)phenyl)-4-methoxybenzamide (a highly selective inhibitor of Plk1, in vitro kinase inhibitory profile of 5i, overview); Homo sapiens [Chen 2015]
- N-(2-(3-(1H-indol-1-yl)propoxy)phenyl)-4-nitrobenzamide; Homo sapiens [Chen 2015]
- N-(2-(3-(1H-indol-1-yl)propoxy)phenyl)acetamide; Homo sapiens [Chen 2015]
- N-(2-(3-(1H-indol-1-yl)propoxy)phenyl)benzamide; Homo sapiens [Chen 2015]
- N-(2-(3-(1H-indol-1-yl)propoxy)phenyl)benzylaniline; Homo sapiens [Chen 2015]
- N-(2-hydroxyethyl)-3-[3-(3-methyl-6-[[(1S)-1-phenylethyl]amino]-1H-pyrazolo[4,3-c]pyridin-1-yl)phenyl]propanamide; Danio rerio [Fucini 2008]
- N-(26-(4-[(4-[[(7S)-8-cyclopentyl-7-ethyl-5-methyl-6-oxo-5,6,7,8-tetrahydropteridin-2-yl]amino]-3-methoxybenzoyl)amino]piperidin-1-yl)-19-oxo-3,6,9,12,15-pentaoxa-18-azahexacosan-1-oyl)glycyl-L-prolyl-L-leucyl-L-histidyl-L-seryl-O-phosphono-L-threonyl-L-alaninamide; Homo sapiens [Berg 2016]
- N-(3,4-dimethoxyphenyl)-5-methyl-7-phenylimidazo[5,1-f][1,2,4]triazin-2-amine; Mammalia [Cheung 2008]
- N-(3-(2-[(8-[4-[(4-[[(7S)-8-cyclopentyl-7-ethyl-5-methyl-6-oxo-5,6,7,8-tetrahydropteridin-2-yl]amino]-3-methoxybenzoyl)amino]piperidin-1-yl]octanoyl)amino]ethoxy)propanoyl)glycyl-L-prolyl-L-leucyl-L-histidyl-L-seryl-O-phosphono-L-threonyl-L-alaninamide; Homo sapiens [Berg 2016]
- N-(3-methoxyphenyl)-5-methyl-7-phenylimidazo[5,1-f][1,2,4]triazin-2-amine; Mammalia [Cheung 2008]
- N-(4-methoxyphenyl)-5-methyl-7-phenylimidazo[5,1-f][1,2,4]triazin-2-amine; Mammalia [Cheung 2008]
- N-(48-(4-[(4-[[(7S)-8-cyclopentyl-7-ethyl-5-methyl-6-oxo-5,6,7,8-tetrahydropteridin-2-yl]amino]-3-methoxybenzoyl)amino]piperidin-1-yl)-41-oxo-4,7,10,13,16,19,22,25,28,31,34,37-dodecaoxa-40-azaoctatetracontan-1-oyl)glycyl-L-prolyl-L-leucyl-L-histidyl-L-seryl-O-phosphono-L-threonyl-L-alaninamide; Homo sapiens [Berg 2016]
- N-(72-(4-[(4-[[(7S)-8-cyclopentyl-7-ethyl-5-methyl-6-oxo-5,6,7,8-tetrahydropteridin-2-yl]amino]-3-methoxybenzoyl)amino]piperidin-1-yl)-65-oxo-4,7,10,13,16,19,22,25,28,31,34,37,40,43,46,49,52,55,58,61-icosaoxa-64-azadoheptacontan-1-oyl)glycyl-L-prolyl-L-leucyl-L-histidyl-L-seryl-O-phosphono-L-threonyl-L-alaninamide; Homo sapiens [Berg 2016]
- N-[(1S)-1-phenylethyl]-3-thiophen-2-ylisoxazolo[5,4-c]pyridin-5-amine; Homo sapiens [Hanan 2008]
- N-[2-(3-methyl-6-[[(1S)-1-phenylethyl]amino]-1H-pyrazolo[4,3-c]pyridin-1-yl)phenyl]-2-phenylacetamide; Danio rerio [Fucini 2008]
- N-[2-methoxy-5-({[(E)-2-(2,4,6-trimethoxyphenyl)ethenyl]sulfonyl}methyl)phenyl]glycine; Homo sapiens [Liu 2015]
- N-[2-methoxy-5-({[(E)-2-(2,4,6-trimethoxyphenyl)ethenyl]sulfonyl}methyl)phenyl]glycine (i.e. ON01910, exhibits little activity against Plk1 in vitro, effective in inhibiting the cell proliferation); Homo sapiens [Chen 2015]
- N-[3-(1-benzothiophen-2-yl)propanoyl]-alpha-aspartyl-L-prolyl-L-prolyl-L-leucyl-L-histidyl-L-seryl-O-phosphono-L-threonyl-L-alaninamide; Homo sapiens [Berg 2016]
- N-[4-[(6-chloropyridin-3-yl)methoxy]-3-methoxybenzyl]-2-(3,4-dimethoxyphenyl)ethanamine (SBE13); Homo sapiens [Keppner 2009]
- N-[4-[2-(dimethylamino)ethoxy]phenyl]-5-methyl-7-phenylimidazo[5,1-f][1,2,4]triazin-2-amine; Mammalia [Cheung 2008]
- N-acetyl-N-(6-phenylhexyl)glycyl-L-leucyl-L-histidyl-L-seryl-O-phosphono-L-threoninamide; Homo sapiens [Berg 2016]
- N-adamantylacetyl-L-prolyl-L-leucyl-L-histidyl-L-seryl-O-phosphono-L-threonyl-L-methioninamide (i.e PL-55, PLHSpT-based peptide); Homo sapiens [Berg 2016]
- N-benzyl-5-methyl-7-phenylimidazo[5,1-f][1,2,4]triazin-2-amine; Mammalia [Cheung 2008]
- N-cyclohexyl-5-methyl-7-phenylimidazo[5,1-f][1,2,4]triazin-2-amine (>0.010); Mammalia [Cheung 2008]
- N-cyclopentyl-1-methyl-8-(phenylamino)-4,5-dihydro-1H-pyrazolo[4,3-h]quinazoline-3-carboxamide; Homo sapiens [Beria 2010]
- N-cyclopropyl-1-methyl-8-(phenylamino)-4,5-dihydro-1H-pyrazolo[4,3-h]quinazoline-3-carboxamide; Homo sapiens [Beria 2010]
- NMS-P937 (inhibition via binding in the ATP-binding site); Homo sapiens [Berg 2016]
- ON-01910; Homo sapiens [Degenhardt 2010]
- ON01910 (little inhibitory activity); Schistosoma mansoni [Long 2016]
- ON01910.Na; Homo sapiens [Chopra 2010]
- ONO1910 (does not significantly impacting Plk3 activity in vitro; inhibits Plk1 activity without significantly impacting Plk3 activity in vitro); Homo sapiens [Zimmerman 2007]
- PHA-680626 (selective against Plk1); Homo sapiens [Kothe 2007]
- phenylmethylsulfonyl fluoride; Saccharomyces cerevisiae [Chauhan 2019]
- PL-42 ((MeO)3PhCH2PLHSpTM); Homo sapiens [Berg 2016]
- PL-49 (cyclohexylmethyl-PLHSpTM); Homo sapiens [Berg 2016]
- PP1; Homo sapiens [Johnson 2007]
- purpurogallin (polo box inhibitor); Mammalia [Schmit 2010]
- quercetin; Homo sapiens [Chopra 2010]
- quercetin (enzymatic inhibitor); Mammalia [Schmit 2010]
- RNA (RNA interference abrogates centrosome maturation, spindle bipolarization, and silencing of the spindle assembly checkpoint); Homo sapiens [Randall 2007]
- RNA (downregulates PLK, in procyclic forms inhibition of kinetoplast division, in bloodstream form also delayed kinetoplast division, which is further observed to inhibit furrow ingression during cytokinesis); Trypanosoma brucei [Hammarton 2007]
- RNAi; Trypanosoma brucei [Li 2010]
- RNAi (down-regulation of Plk1 protein level by ca. 90%, abolishes the mobility-shifted, hyperphosphorylated form of BubR1 in the prometaphase-arrested cells); Homo sapiens [Matsumura 2007]
- RNAi (induces Plk3 depletion, which causes a large fraction of cells to become quiescent, Plk3-depleted cells appear to pass through mitosis normally and complete cell division, but failed to reenter the cell cycle); Homo sapiens [Zimmerman 2007]
- RNAi (specific down-regulation of Plk1); Mus musculus [Matsumura 2007]
- SBE13; Homo sapiens [Chopra 2010]
- SBE13 (selective type II Plk1 inhibitor); Homo sapiens [Keppner 2010]
- scytonemin; Homo sapiens [Kothe 2007, Duan 2010, Chopra 2010]
- scytonemin (enzymatic inhibitor); Mammalia [Schmit 2010]
- scytonemin (strongest inhibitory effect against Plk1 expression in mouse one-cell stage embryos, cleavage rate decreases and phosphorylation level of Tyr15 of Cdc2 increases); Mus musculus [Zhang 2007]
- SDS; Saccharomyces cerevisiae [Chauhan 2019]
- shRNA; Homo sapiens [Schmit 2009]
- shRNA (inhibits G2/M transition, cleavage rate decreases and phosphorylation level of Tyr15 of Cdc2 increases); Mus musculus [Zhang 2007]
- silibinin (decreases Plk1 expression); Mammalia [Schmit 2010]
- siRNA; Homo sapiens, Mus musculus [Chi 2008, Tamura 2009, Liu 2008, Gleixner 2010, Chopra 2010, Shi 2010, Draghetti 2009, Sillibourne 2010, Benoit 2010]
- siRNA (depletion of Plk1, which leads to loss of BubR1 hyperphosphorylation, but has no significant effects on BubR1 localization); Homo sapiens [Elowe 2007]
- siRNA (reduces serine phosphorylation of HsCdc14A but not HsCdc14 protein level); Homo sapiens [Yuan 2007]
- staurosporine (enzymatic inhibitor); Mammalia [Schmit 2010]
- staurosporine (specific for PLK4); Homo sapiens [Johnson 2007]
- SU11248 (selective inhibition of PLK4 relative to PLK1-3); Homo sapiens [Johnson 2007]
- TAK960 (little inhibitory activity); Schistosoma mansoni [Long 2016]
- tert-butyl 1-methyl-2-(2-[[5-(4-methylpiperazin-1-yl)-2-(trifluoromethoxy)phenyl]amino]pyrimidin-4-yl)-4-oxo-1,4,6,7-tetrahydro-5H-pyrrolo[3,2-c]pyridine-5-carboxylate; Homo sapiens [Caruso 2012]
- thymoquinone; Homo sapiens, Schistosoma mansoni [Liu 2015, Long 2016]
- thymoquinone (polo box inhibitor); Mammalia [Schmit 2010]
- trichostatin A (decreases Plk1 expression); Mammalia [Schmit 2010]
- Vanillin (decreases Plk1 expression); Mammalia [Schmit 2010]
- Volasertib (BI6727, inhibition via binding in the ATP-binding site); Homo sapiens [Berg 2016]
- VX-680 (selective inhibition of PLK4 relative to PLK1-3); Homo sapiens [Johnson 2007]
- Wortmannin; Homo sapiens, Danio rerio, Schistosoma mansoni [Kothe 2007, Elling 2008a, Chopra 2010, Long 2010]
- Wortmannin (enzymatic inhibitor); Mammalia [Schmit 2010]
- Wortmannin (time-dependent irreversible inhibition with PLK1); Homo sapiens [Johnson 2007]

Ki:
- 0.0000005 mM for GSK461364A (Ki, apparent dissociation constant, less than 0.0000005); Homo sapiens [Gilmartin 2009]
- 0.000001 mM for BI 2536 (time-dependent inhibition); Homo sapiens [Johnson 2007]
- 0.0000026 mM for staurosporine; Homo sapiens [Johnson 2007]
- 0.0000034 mM for GO 6976; Homo sapiens [Johnson 2007]
- 0.0000042 mM for AG-013736; Homo sapiens [Johnson 2007]
- 0.000011 mM for N-[4-({4-[(Z)-(5-methyl-1,2-dihydro-3H-pyrazol-3-ylidene)amino]-6-(4-methylpiperazin-1-yl)pyrimidin-2-yl}sulfanyl)phenyl]cyclopropanecarboxamide; Homo sapiens [Johnson 2007]
- 0.00012 mM for CP 547632; Homo sapiens [Johnson 2007]
- 0.00012 mM for H-1152; Homo sapiens [Johnson 2007]
- 0.00015 mM for staurosporine; Homo sapiens [Johnson 2007]
- 0.00024 mM for BAY 439006; Homo sapiens [Johnson 2007]
- 0.0003 mM for SU11248; Homo sapiens [Johnson 2007]
- 0.00079 mM for PP1; Homo sapiens [Johnson 2007]
- 0.00079 mM for staurosporine; Homo sapiens [Johnson 2007]
- 0.00085 mM for 4-amino-5-fluoro-3-[6-(4-methylpiperazin-1-yl)-1H-benzimidazol-2-yl]quinolin-2-ol; Homo sapiens [Johnson 2007]
- 0.0012 mM for staurosporine; Homo sapiens [Johnson 2007]
- 0.0014 mM for CHIR-258; Homo sapiens [Johnson 2007]
- 0.0015 mM for Wortmannin (time-dependent irreversible inhibition); Homo sapiens [Johnson 2007]
- 0.0022 mM for imatinib; Homo sapiens [Johnson 2007]
- 0.0028 mM for Wortmannin; Homo sapiens [Johnson 2007]
- 0.003 mM for Wortmannin; Homo sapiens [Johnson 2007]
- 0.0061 mM for LY294002; Homo sapiens [Johnson 2007]
- 0.0075 mM for LY294002; Homo sapiens [Johnson 2007]
- 0.008 mM for GO 6976; Homo sapiens [Johnson 2007]
- 0.0093 mM for SU11248; Homo sapiens [Johnson 2007]
- 0.016 mM for GO 6976; Homo sapiens [Johnson 2007]
- 0.016 mM for LY294002; Homo sapiens [Johnson 2007]
- 0.018 mM for imatinib; Homo sapiens [Johnson 2007]
- 0.019 mM for GO 6976; Homo sapiens [Johnson 2007]
- 0.02 mM for AG-013736; Homo sapiens [Johnson 2007]
- 0.02 mM for BAY 439006; Homo sapiens [Johnson 2007]
- 0.02 mM for BI 2536; Homo sapiens [Johnson 2007]
- 0.02 mM for CHIR-258; Homo sapiens [Johnson 2007]
- 0.02 mM for CP 547632; Homo sapiens [Johnson 2007]
- 0.02 mM for H-1152; Homo sapiens [Johnson 2007]
- 0.02 mM for imatinib; Homo sapiens [Johnson 2007]
- 0.02 mM for LY294002; Homo sapiens [Johnson 2007]
- 0.02 mM for N-methyl-2-({3-[(E)-2-(pyridin-2-yl)ethenyl]-2H-indazol-6-yl}sulfanyl)benzenecarboximidic acid; Homo sapiens [Johnson 2007]
- 0.02 mM for PP1; Homo sapiens [Johnson 2007]
- 0.02 mM for SU11248; Homo sapiens [Johnson 2007]
- 0.02 mM for VX-680; Homo sapiens [Johnson 2007]
- 0.02 mM for Wortmannin; Homo sapiens [Johnson 2007]
- 0.03 mM for BAY 439006; Homo sapiens [Johnson 2007]

IC50:
- IC50 values for cell growth inhibition of HeLa and MCF-7 cells; Homo sapiens [Liu 2015]
- 0.00000005 mM for GSK461364A (less than 50 nM); Homo sapiens [Chopra 2010]
- 0.0000002 mM for N-[4-[(6-chloropyridin-3-yl)methoxy]-3-methoxybenzyl]-2-(3,4-dimethoxyphenyl)ethanamine; Homo sapiens [Keppner 2009]
- 0.0000002 mM for SBE13 (immunoprecipitated Plk1 from HeLa cells); Homo sapiens [Keppner 2010]
- 0.0000008 mM for 3-[(1R)-1-(2-chlorophenyl)ethoxy]-5-(5,6-dimethoxy-1H-benzimidazol-1-yl)thiophene-2-carboxamide; Homo sapiens [Emmitte 2009]
- 0.0000008 mM for BI2536; Homo sapiens [Chopra 2010]
- 0.00000083 mM for 4-((R)-8-cyclopentyl-7-ethyl-5-methyl-6-oxo-5,6,7,8-tetrahydro-pteridin-2-ylamino)-3-methoxy-N-(1-methyl-piperidin-4-yl)-benzamide; Homo sapiens [Nappi 2009]
- 0.00000083 mM for BI 2536; Homo sapiens [Lenart 2007]
- 0.00000083 mM for BI 2536 (pH 7.5, 30°C); Homo sapiens [Chen 2015]
- 0.00000087 mM for BI 6727 (pH 7.5, 30°C); Homo sapiens [Chen 2015]
- 0.00000087 mM for BI6727; Homo sapiens [Chopra 2010]
- 0.000001 mM for 3-[(1R)-1-(2-chlorophenyl)ethoxy]-5-(6-[[(2R)-2,3-dihydroxypropyl]oxy]-1H-benzimidazol-1-yl)thiophene-2-carboxamide; Homo sapiens [Emmitte 2009]
- 0.000001 mM for 3-[(1R)-1-(2-chlorophenyl)ethoxy]-5-(6-methoxy-1H-benzimidazol-1-yl)thiophene-2-carboxamide; Homo sapiens [Emmitte 2009]
- 0.0000018 mM for 5-(2-[[5-(4-methylpiperazin-1-yl)-2-(trifluoromethoxy)phenyl]amino]pyrimidin-4-yl)-1-(2,2,2-trifluoroethyl)-1H-pyrrole-3-carboxamide (pH and temperature not specified in the publication); Homo sapiens [Caruso 2012]
- 0.000002 mM for 1-methyl-8-[(2-methylphenyl)amino]-4,5-dihydro-1H-pyrazolo[4,3-h]quinazoline-3-carboxamide; Homo sapiens [Beria 2010]
- 0.000002 mM for 3-[(1R)-1-(2-chlorophenyl)ethoxy]-5-[6-[(1-methylpiperidin-4-yl)oxy]-1H-benzimidazol-1-yl]thiophene-2-carboxamide; Homo sapiens [Emmitte 2009]
- 0.000002 mM for 3-[(2-chlorobenzyl)oxy]-5-(5,6-dimethoxy-1H-benzimidazol-1-yl)thiophene-2-carboxamide; Homo sapiens [Emmitte 2009]
- 0.000002 mM for 5-(5,6-dimethoxy-1H-benzimidazol-1-yl)-3-[[2-(trifluoromethyl)benzyl]oxy]thiophene-2-carboxamide; Homo sapiens [Emmitte 2009]
- 0.000002 mM for 5-[6-[(1-methylpiperidin-4-yl)oxy]-1H-benzimidazol-1-yl]-3-[(1R)-1-[2-(trifluoromethyl)phenyl]ethoxy]thiophene-2-carboxamide; Homo sapiens [Emmitte 2009]
- 0.0000022 mM for 5-(5,6-dimethoxy-1H-benzimidazole-1-yl)-3-[2-(trifluoromethyl)-benzyloxy]-thiophene-2-carboxamide; Trypanosoma brucei [Li 2010]
- 0.0000025-0.000017 mM for 1-acetyl-L-prolyl-L-leucyl-3-(8-phenyloctyl)-L-histidyl-L-seryl-O-phosphono-L-threoninamide (pH and temperature not specified in the publication); Homo sapiens [Berg 2016]
- 0.000003 mM for 3-[(1R)-1-(2-chlorophenyl)ethoxy]-5-(6-[[(2R)-2-hydroxy-3-pyrrolidin-1-ylpropyl]oxy]-1H-benzimidazol-1-yl)thiophene-2-carboxamide; Homo sapiens [Emmitte 2009]
- 0.000003 mM for 3-[(1R)-1-(2-chlorophenyl)ethoxy]-5-(6-[[(4S)-1-methylazepan-4-yl]oxy]-1H-benzimidazol-1-yl)thiophene-2-carboxamide; Homo sapiens [Emmitte 2009]
- 0.000003 mM for 3-[(1R)-1-(2-chlorophenyl)ethoxy]-5-[6-[(1-methylpiperidin-4-yl)oxy]-1H-benzimidazol-1-yl]thiophene-2-carboxamide (HT-29 cell); Homo sapiens [Emmitte 2009]
- 0.000003 mM for 5-(6-methoxy-1H-benzimidazol-1-yl)-3-[(1R)-1-[2-(trifluoromethyl)phenyl]ethoxy]thiophene-2-carboxamide; Homo sapiens [Emmitte 2009]
- 0.000003 mM for 5-[6-(piperidin-4-yloxy)-1H-benzimidazol-1-yl]-3-[(1R)-1-[2-(trifluoromethyl)phenyl]ethoxy]thiophene-2-carboxamide; Homo sapiens [Emmitte 2009]
- 0.000003 mM for 5-[6-[(1-methylpiperidin-4-yl)oxy]-1H-benzimidazol-1-yl]-3-[(1R)-1-[2-(trifluoromethyl)phenyl]ethoxy]thiophene-2-carboxamide (HT-29 cell); Homo sapiens [Emmitte 2009]
- 0.000004 mM for 3-(1,3-benzodioxol-5-yl)-N-[(1S)-1-phenylethyl]isoxazolo[5,4-c]pyridin-5-amine; Homo sapiens [Hanan 2008]
- 0.000004 mM for 3-[(1R)-1-(2-chlorophenyl)ethoxy]-5-(6-[[(4R)-1-methylazepan-4-yl]oxy]-1H-benzimidazol-1-yl)thiophene-2-carboxamide; Homo sapiens [Emmitte 2009]
- 0.000004 mM for 3-[(1R)-1-(2-chlorophenyl)ethoxy]-5-[6-[3-(dimethylamino)propoxy]-1H-benzimidazol-1-yl]thiophene-2-carboxamide; Homo sapiens [Emmitte 2009]
- 0.0000049 mM for 3-[(1R)-1-[2-chloro-4-(hydroxymethyl)phenyl]ethoxy]-5-imidazo[1,2-a]pyridin-3-ylthiophene-2-carboxamide; Mammalia [Sato 2009]
- 0.000005 mM for 3-[(1R)-1-(2-chlorophenyl)ethoxy]-5-[6-[(1-methylpiperidin-4-yl)oxy]-1H-benzimidazol-1-yl]thiophene-2-carboxamide (Colo-205 cell); Homo sapiens [Emmitte 2009]
- 0.000005 mM for 5-[6-[(1-methylpiperidin-4-yl)oxy]-1H-benzimidazol-1-yl]-3-[(1R)-1-[2-(trifluoromethyl)phenyl]ethoxy]thiophene-2-carboxamide (Colo-205 cell); Homo sapiens [Emmitte 2009]
- 0.000006 mM for 1-methyl-8-[(2-methylphenyl)amino]-4,5-dihydro-1H-pyrazolo[4,3-h]quinazoline-3-carboxamide; Homo sapiens [Beria 2010]
- 0.000006 mM for 3-[(1R)-1-(2-chlorophenyl)ethoxy]-5-(5,6-dimethoxy-1H-benzimidazol-1-yl)thiophene-2-carboxamide; Homo sapiens [Emmitte 2009]
- 0.000006 mM for 3-[(1R)-1-(2-chlorophenyl)ethoxy]-5-[6-[(1-methylpiperidin-4-yl)methoxy]-1H-benzimidazol-1-yl]thiophene-2-carboxamide; Homo sapiens [Emmitte 2009]
- 0.000006 mM for 8-(phenylamino)-1-(2,2,2-trifluoroethyl)-4,5-dihydro-1H-pyrazolo[4,3-h]quinazoline-3-carboxamide (pH 7.9, 25°C); Homo sapiens [Beria 2010]
- 0.000007 mM for (7R)-7-ethyl-2-[2-(4-fluorophenyl)-1H-imidazol-1-yl]-5-methyl-8-(1-methyl-1H-pyrazol-3-yl)-7,8-dihydropteridin-6(5H)-one (22°C, pH not specified in the publication); Homo sapiens [Bowers 2013]
- 0.000007 mM for 3-[(1R)-1-(2-chlorophenyl)ethoxy]-5-imidazo[1,2-a]pyridin-3-ylthiophene-2-carboxamide; Mammalia [Sato 2009]
- 0.000007 mM for 5-[6-[(1-methylpiperidin-4-yl)methoxy]-1H-benzimidazol-1-yl]-3-[(1R)-1-[2-(trifluoromethyl)phenyl]ethoxy]thiophene-2-carboxamide; Homo sapiens [Emmitte 2009]
- 0.000007 mM for 8-[[2-methoxy-5-(4-methylpiperazin-1-yl)phenyl]amino]-1-methyl-4,5-dihydro-1H-pyrazolo[4,3-h]quinazoline-3-carboxamide (pH 7.9, 25°C); Homo sapiens [Beria 2010]
- 0.0000073 mM for 3-[(1R)-1-(2-chlorophenyl)ethoxy]-5-[6-(hydroxymethyl)imidazo[1,2-a]pyridin-3-yl]thiophene-2-carboxamide; Mammalia [Sato 2009]
- 0.000008 mM for (7R)-7-ethyl-5-methyl-2-(2-phenyl-1H-imidazol-1-yl)-8-[(3S)-tetrahydrofuran-3-yl]-7,8-dihydropteridin-6(5H)-one (22°C, pH not specified in the publication); Homo sapiens [Bowers 2013]
- 0.000009 mM for (7R)-7-ethyl-5-methyl-2-(2-phenyl-1H-imidazol-1-yl)-8-(3,3,3-trifluoropropyl)-7,8-dihydropteridin-6(5H)-one (22°C, pH not specified in the publication); Homo sapiens [Bowers 2013]
- 0.000009 mM for 1-methyl-2-(2-[[5-(4-methylpiperazin-1-yl)-2-(trifluoromethoxy)phenyl]amino]pyrimidin-4-yl)-1,5,6,7-tetrahydro-4H-pyrrolo[3,2-c]pyridin-4-one (pH and temperature not specified in the publication); Homo sapiens [Caruso 2012]
- 0.000009 mM for 1-methyl-8-(phenylamino)-4,5-dihydro-1H-pyrazolo[4,3-h]quinazoline-3-carboxamide; Homo sapiens [Beria 2010]
- 0.000009 mM for 3-[(1R)-1-(2-chlorophenyl)ethoxy]-5-[6-[(1-methylpiperidin-4-yl)oxy]-1H-benzimidazol-1-yl]thiophene-2-carboxamide (MX-1 cell); Homo sapiens [Emmitte 2009]
- 0.000009 mM for 3-[(2-chlorobenzyl)oxy]-5-(5,6-dimethoxy-1H-benzimidazol-1-yl)thiophene-2-carboxamide; Homo sapiens [Emmitte 2009]
- 0.000009 mM for 5-(5,6-dimethoxy-1H-benzimidazol-1-yl)-3-[[2-(trifluoromethyl)benzyl]oxy]thiophene-2-carboxamide; Homo sapiens [Emmitte 2009]
- 0.000009 mM for 7-ethyl-2-[2-(4-fluorophenyl)-1H-imidazol-1-yl]-5-methyl-8-(1H-pyrazol-3-yl)-7,8-dihydropteridin-6(5H)-one (22°C, pH not specified in the publication); Homo sapiens [Bowers 2013]
- 0.000009 mM for ONO1910; Homo sapiens [Zimmerman 2007]
- 0.0000098 mM for 3-[(1R)-1-[4-[(tert-butylamino)methyl]-2-(difluoromethoxy)phenyl]ethoxy]-5-imidazo[1,2-a]pyridin-3-ylthiophene-2-carboxamide; Mammalia [Sato 2009]
- 0.00001 mM for 5-[6-[(1-methylpiperidin-4-yl)oxy]-1H-benzimidazol-1-yl]-3-[(1R)-1-[2-(trifluoromethyl)phenyl]ethoxy]thiophene-2-carboxamide (MX-1 cell); Homo sapiens [Emmitte 2009]
- 0.000011 mM for 1-methyl-8-[[2-(methylamino)phenyl]amino]-4,5-dihydro-1H-pyrazolo[4,3-h]quinazoline-3-carboxamide; Homo sapiens [Beria 2010]
- 0.000011 mM for 3-[(1R)-1-(2-chlorophenyl)ethoxy]-5-[6-[(1-methylpiperidin-4-yl)oxy]-1H-benzimidazol-1-yl]thiophene-2-carboxamide (A-549 cell); Homo sapiens [Emmitte 2009]
- 0.000011 mM for 3-[(1R)-1-(2-chlorophenyl)ethoxy]-5-[6-[(1-methylpiperidin-4-yl)oxy]-1H-benzimidazol-1-yl]thiophene-2-carboxamide (HCT-116 cell); Homo sapiens [Emmitte 2009]
- 0.000011 mM for 3-[(1R)-1-(2-chlorophenyl)ethoxy]-5-[6-[(1-methylpiperidin-4-yl)oxy]-1H-benzimidazol-1-yl]thiophene-2-carboxamide (SKOV-3 cell); Homo sapiens [Emmitte 2009]
- 0.000012 mM for (7R)-7-ethyl-2-[2-(4-fluorophenyl)-1H-imidazol-1-yl]-5-methyl-8-(1H-pyrazol-4-yl)-7,8-dihydropteridin-6(5H)-one (22°C, pH not specified in the publication); Homo sapiens [Bowers 2013]
- 0.000012 mM for (7R)-8-(3,3-difluorocyclobutyl)-7-ethyl-2-[2-(4-fluorophenyl)-1H-imidazol-1-yl]-5-methyl-7,8-dihydropteridin-6(5H)-one (22°C, pH not specified in the publication); Homo sapiens [Bowers 2013]
- 0.000012 mM for 1-methyl-8-[[2-(methylamino)phenyl]amino]-4,5-dihydro-1H-pyrazolo[4,3-h]quinazoline-3-carboxamide; Homo sapiens [Beria 2010]
- 0.000012 mM for 3-[(1R)-1-[2-chloro-4-[(3-oxopiperazin-1-yl)methyl]phenyl]ethoxy]-5-imidazo[1,2-a]pyridin-3-ylthiophene-2-carboxamide; Mammalia [Sato 2009]
- 0.000012 mM for 3-[(1R)-1-[2-chloro-4-[(cyclopropylamino)methyl]phenyl]ethoxy]-5-imidazo[1,2-a]pyridin-3-ylthiophene-2-carboxamide; Mammalia [Sato 2009]
- 0.000012 mM for 5-[6-[(1-methylpiperidin-4-yl)oxy]-1H-benzimidazol-1-yl]-3-[(1R)-1-[2-(trifluoromethyl)phenyl]ethoxy]thiophene-2-carboxamide (HCT-116 cell); Homo sapiens [Emmitte 2009]
- 0.000012 mM for 8-[(2-aminophenyl)amino]-1-methyl-4,5-dihydro-1H-pyrazolo[4,3-h]quinazoline-3-carboxamide; Homo sapiens [Beria 2010]
- 0.000013 mM for 3-[(1R)-1-(2-chlorophenyl)ethoxy]-5-(6-[[(4R)-1-methylazepan-4-yl]oxy]-1H-benzimidazol-1-yl)thiophene-2-carboxamide (HCT-116 cell); Homo sapiens [Emmitte 2009]
- 0.000013 mM for 3-[(1R)-1-[2-chloro-4-[(4-fluoropiperidin-1-yl)methyl]phenyl]ethoxy]-5-imidazo[1,2-a]pyridin-3-ylthiophene-2-carboxamide; Mammalia [Sato 2009]
- 0.000013 mM for 8-(3,3-difluorocyclopentyl)-7-ethyl-2-[2-(4-fluorophenyl)-1H-imidazol-1-yl]-5-methyl-7,8-dihydropteridin-6(5H)-one (22°C, pH not specified in the publication); Homo sapiens [Bowers 2013]
- 0.000013 mM for 8-[(2-aminophenyl)amino]-1-methyl-4,5-dihydro-1H-pyrazolo[4,3-h]quinazoline-3-carboxamide; Homo sapiens [Beria 2010]
- 0.000013 mM for 8-[(2-methoxyphenyl)amino]-1-methyl-4,5-dihydro-1H-pyrazolo[4,3-h]quinazoline-3-carboxamide; Homo sapiens [Beria 2010]
- 0.000014 mM for (4R)-1-acetyl-4-(4-phenylbutoxy)prolyl-L-leucyl-L-histidyl-L-seryl-O-phosphono-L-threoninamide (pH and temperature not specified in the publication); Homo sapiens [Berg 2016]
- 0.000014 mM for 1-methyl-8-(phenylamino)-4,5-dihydro-1H-pyrazolo[4,3-h]quinazoline-3-carboxamide; Homo sapiens [Beria 2010]
- 0.000014 mM for 1-methyl-8-[[2-(methylsulfanyl)phenyl]amino]-4,5-dihydro-1H-pyrazolo[4,3-h]quinazoline-3-carboxamide; Homo sapiens [Beria 2010]
- 0.000014 mM for 5-[6-[(1-methylpiperidin-4-yl)oxy]-1H-benzimidazol-1-yl]-3-[(1R)-1-[2-(trifluoromethyl)phenyl]ethoxy]thiophene-2-carboxamide (A-549 cell); Homo sapiens [Emmitte 2009]
- 0.000015 mM for 1-methyl-5-(2-[[5-(4-methylpiperazin-1-yl)-2-(trifluoromethoxy)phenyl]amino]pyrimidin-4-yl)-1H-pyrrole-3-carboxamide (pH and temperature not specified in the publication); Homo sapiens [Caruso 2012]
- 0.000015 mM for 1-methyl-8-[(2-methylphenyl)amino]-4,5-dihydro-1H-pyrazolo[4,3-h]quinazoline-3-carboxamide (pH 7.9, 25°C); Homo sapiens [Beria 2010]
- 0.000015 mM for 5-[6-(piperidin-4-yloxy)-1H-benzimidazol-1-yl]-3-[(1R)-1-[2-(trifluoromethyl)phenyl]ethoxy]thiophene-2-carboxamide (HCT-116 cell); Homo sapiens [Emmitte 2009]
- 0.000015 mM for 7-ethyl-8-(4-fluorophenyl)-2-[2-(4-fluorophenyl)-1H-imidazol-1-yl]-5-methyl-7,8-dihydropteridin-6(5H)-one (22°C, pH not specified in the publication); Homo sapiens [Bowers 2013]
- 0.000016 mM for 1-methyl-8-[[2-(methylsulfanyl)phenyl]amino]-4,5-dihydro-1H-pyrazolo[4,3-h]quinazoline-3-carboxamide; Homo sapiens [Beria 2010]
- 0.000016 mM for 3-[(1R)-1-[2-chloro-4-[(1,1-dioxidothiomorpholin-4-yl)methyl]phenyl]ethoxy]-5-imidazo[1,2-a]pyridin-3-ylthiophene-2-carboxamide; Mammalia [Sato 2009]
- 0.000016 mM for 3-[(1R)-1-[2-chloro-4-[(methylamino)methyl]phenyl]ethoxy]-5-imidazo[1,2-a]pyridin-3-ylthiophene-2-carboxamide; Mammalia [Sato 2009]
- 0.000017 mM for 3-[(1R)-1-(2-chlorophenyl)ethoxy]-5-(6-[[(4S)-1-methylazepan-4-yl]oxy]-1H-benzimidazol-1-yl)thiophene-2-carboxamide (HCT-116 cell); Homo sapiens [Emmitte 2009]
- 0.000017 mM for 3-[(1R)-1-[2-chloro-4-[(4-methylpiperazin-1-yl)methyl]phenyl]ethoxy]-5-imidazo[1,2-a]pyridin-3-ylthiophene-2-carboxamide; Mammalia [Sato 2009]
- 0.000017 mM for 7-ethyl-5-methyl-8-phenyl-2-(2-phenyl-1H-imidazol-1-yl)-7,8-dihydropteridin-6(5H)-one (22°C, pH not specified in the publication); Homo sapiens [Bowers 2013]

Enzyme: EC 2.7.11.21: polo kinase.

References:
[Kothe 2007] Kothe, M.; Kohls, D.; Low, S.; Coli, R.; Cheng, A.C.; Jacques, S.L.; Johnson, T.L.; Lewis, C.; Loh, C.; Nonomiya, J.; Sheils, A.L.; Verdries, K.A.; Wynn, T.A.; Kuhn, C.; Ding, Y.H. Structure of the catalytic domain of human polo-like kinase 1 (2007), Biochemistry, 46, 5960-5971.
[Johnson 2007] Johnson, E.F.; Stewart, K.D.; Woods, K.W.; Giranda, V.L.; Luo, Y. Pharmacological and functional comparison of the polo-like kinase family: insight into inhibitor and substrate specificity (2007), Biochemistry, 46, 9551-9563.
[Zimmerman 2007] Zimmerman, W.C.; Erikson, R.L. Finding Plk3 (2007), Cell Cycle, 6, 1314-1318.
[Randall 2007] Randall, C.L.; Burkard, M.E.; Jallepalli, P.V. Polo kinase and cytokinesis initiation in Mammalian cells: harnessing the awesome power of chemical genetics (2007), Cell Cycle, 6, 1713-1717.
[Lenart 2007] Lenart, P.; Petronczki, M.; Steegmaier, M.; Di Fiore, B.; Lipp, J.J.; Hoffmann, M.; Rettig, W.J.; Kraut, N.; Peters, J.M. The small-molecule inhibitor BI 2536 reveals novel insights into mitotic roles of polo-like kinase 1 (2007), Curr. Biol., 17, 304-315.
[Elowe 2007] Elowe, S.; Huemmer, S.; Uldschmid, A.; Li, X.; Nigg, E.A. Tension-sensitive Plk1 phosphorylation on BubR1 regulates the stability of kinetochore microtubule interactions (2007), Genes Dev., 21, 2205-2219.
[Matsumura 2007] Matsumura, S.; Toyoshima, F.; Nishida, E. Polo-like kinase 1 facilitates chromosome alignment during prometaphase through BubR1 (2007), J. Biol. Chem., 282, 15217-15227.
[Yuan 2007] Yuan, K.; Hu, H.; Guo, Z.; Fu, G.; Shaw, A.P.; Hu, R.; Yao, X. Phospho-regulation of HsCdc14A By Polo-like kinase 1 is essential for mitotic progression (2007), J. Biol. Chem., 282, 27414-27423.
[Hammarton 2007] Hammarton, T.C.; Kramer, S.; Tetley, L.; Boshart, M.; Mottram, J.C. Trypanosoma brucei Polo-like kinase is essential for basal body duplication, kDNA segregation and cytokinesis (2007), Mol. Microbiol., 65, 1229-1248.
[Zhang 2007] Zhang, Z.; Su, W.H.; Feng, C.; Yu, D.H.; Cui, C.; Xu, X.Y.; Yu, B.Z. Polo-like kinase 1 may regulate G2/M transition of mouse fertilized eggs by means of inhibiting the phosphorylation of Tyr 15 of Cdc2 (2007), Mol. Reprod. Dev., 74, 1247-1254.
[Elling 2008a] Elling, R.A.; Fucini, R.V.; Romanowski, M.J. Structures of the wild-type and activated catalytic domains of Brachydanio rerio Polo-like kinase 1 (Plk1): changes in the active-site conformation and interactions with ligands (2008), Acta Crystallogr. Sect. D, 64, 909-918.
[Hanan 2008] Hanan, E.J.; Fucini, R.V.; Romanowski, M.J.; Elling, R.A.; Lew, W.; Purkey, H.E.; VanderPorten, E.C.; Yang, W. Design and synthesis of 2-amino-isoxazolopyridines as Polo-like kinase inhibitors (2008), Bioorg. Med. Chem. Lett., 18, 5186-5189.
[Fucini 2008] Fucini, R.V.; Hanan, E.J.; Romanowski, M.J.; Elling, R.A.; Lew, W.; Barr, K.J.; Zhu, J.; Yoburn, J.C.; Liu, Y.; Fahr, B.T.; Fan, J.; Lu, Y.; Pham, P.; Choong, I.C.; VanderPorten, E.C.; Bui, M.; Purkey, H.E.; Evanchik, M.J.; Yang, W. Design and synthesis of 2-amino-pyrazolopyridines as Polo-like kinase 1 inhibitors (2008), Bioorg. Med. Chem. Lett., 18, 5648-5652.
[Cheung 2008] Cheung, M.; Kuntz, K.W.; Pobanz, M.; Salovich, J.M.; Wilson, B.J.; Andrews, C.W.; Shewchuk, L.M.; Epperly, A.H.; Hassler, D.F.; Leesnitzer, M.A.; Smith, J.L.; Smith, G.K.; Lansing, T.J.; Mook, R.A. Imidazo[5,1-f][1,2,4]triazin-2-amines as novel inhibitors of polo-like kinase 1 (2008), Bioorg. Med. Chem. Lett., 18, 6214-6217.
[Archambault 2008] Archambault, V.; Davino, P.P.; Deery, M.J.; Lilley, K.S.; Glover, D.M. Sequestration of Polo kinase to microtubules by phosphopriming-independent binding to Map205 is relieved by phosphorylation at a CDK site in mitosis (2008), Genes Dev., 22, 2707-2720.
[Chi 2008] Chi, Y.H.; Haller, K.; Ward, M.D.; Semmes, O.J.; Li, Y.; Jeang, K.T. Requirements for protein phosphorylation and the kinase activity of polo-like kinase 1 (Plk1) for the kinetochore function of mitotic arrest deficiency protein 1 (Mad1) (2008), J. Biol. Chem., 283, 35834-35844.
[Tamura 2009] Tamura, Y.; Simizu, S.; Muroi, M.; Takagi, S.; Kawatani, M.; Watanabe, N.; Osada, H. Polo-like kinase 1 phosphorylates and regulates Bcl-x(L) during pironetin-induced apoptosis (2009), Oncogene, 28, 107-116.
[Liu 2008] Liu, L.; Zhang, M.; Zou, P. Polo-like kinase 1 as a new target for non-Hodgkins lymphoma treatment (2008), Oncology, 74, 96-103.
[Xiang 2007] Xiang, Y.; Takeo, S.; Florens, L.; Hughes, S.E.; Huo, L.J.; Gilliland, W.D.; Swanson, S.K.; Teeter, K.; Schwartz, J.W.; Washburn, M.P.; Jaspersen, S.L.; Hawley, R.S. The inhibition of polo kinase by matrimony maintains G2 arrest in the meiotic cell cycle (2007), PLoS Biol., 5, e323.
[Emmitte 2009] Emmitte, K.A.; Adjabeng, G.M.; Adjebang, G.M.; Andrews, C.W.; Alberti, J.G.; Bambal, R.; Chamberlain, S.D.; Davis-Ward, R.G.; Dickson, H.D.; Hassler, D.F.; Hornberger, K.R.; Jackson, J.R.; Kuntz, K.W.; Lansing, T.J.; Mook, R.A.; Nailor, K.E.; Pobanz, M.A.; Smith, S.C.; Sung, C.M.; Cheung, M. Design of potent thiophene inhibitors of polo-like kinase 1 with improved solubility and reduced protein binding (2009), Bioorg. Med. Chem. Lett., 19, 1694-1697.
[Sato 2009] Sato, Y.; Onozaki, Y.; Sugimoto, T.; Kurihara, H.; Kamijo, K.; Kadowaki, C.; Tsujino, T.; Watanabe, A.; Otsuki, S.; Mitsuya, M.; Iida, M.; Haze, K.; Machida, T.; Nakatsuru, Y.; Komatani, H.; Kotani, H.; Iwasawa, Y. Imidazopyridine derivatives as potent and selective polo-like kinase (PLK) inhibitors (2009), Bioorg. Med. Chem. Lett., 19, 4673-4678.
[Duan 2010] Duan, Z.; Ji, D.; Weinstein, E.J.; Liu, X.; Susa, M.; Choy, E.; Yang, C.; Mankin, H.; Hornicek, F.J. Lentiviral shRNA screen of human kinases identifies PLK1 as a potential therapeutic target for osteosarcoma (2010), Cancer Lett., 293, 220-229.
[Nappi 2009] Nappi, T.C.; Salerno, P.; Zitzelsberger, H.; Carlomagno, F.; Salvatore, G.; Santoro, M. Identification of Polo-like kinase 1 as a potential therapeutic target in anaplastic thyroid carcinoma (2009), Cancer Res., 69, 1916-1923.
[Gilmartin 2009] Gilmartin, A.G.; Bleam, M.R.; Richter, M.C.; Erskine, S.G.; Kruger, R.G.; Madden, L.; Hassler, D.F.; Smith, G.K.; Gontarek, R.R.; Courtney, M.P.; Sutton, D.; Diamond, M.A.; Jackson, J.R.; Laquerre, S.G. Distinct concentration-dependent effects of the polo-like kinase 1-specific inhibitor GSK461364A, including differential effect on apoptosis (2009), Cancer Res., 69, 6969-6977.
[Gleixner 2010] Gleixner, K.V.; Ferenc, V.; Peter, B.; Gruze, A.; Meyer, R.A.; Hadzijusufovic, E.; Cerny-Reiterer, S.; Mayerhofer, M.; Pickl, W.F.; Sillaber, C.; Valent, P. Polo-like kinase 1 (Plk1) as a novel drug target in chronic myeloid leukemia: overriding imatinib resistance with the Plk1 inhibitor BI 2536 (2010), Cancer Res., 70, 1513-1523.
[Schmit 2009] Schmit, T.L.; Zhong, W.; Nihal, M.; Ahmad, N. Polo-like kinase 1 (Plk1) in non-melanoma skin cancers (2009), Cell Cycle, 8, 2697-2702.
[Keppner 2010] Keppner, S.; Proschak, E.; Kaufmann, M.; Strebhardt, K.; Schneider, G.; Spaenkuch, B. Biological impact of freezing Plk1 in its inactive conformation in cancer cells (2010), Cell Cycle, 9, 761-773.
[Keppner 2009] Keppner, S.; Proschak, E.; Schneider, G.; Spaenkuch, B. Identification and validation of a potent type II inhibitor of inactive polo-like kinase 1 (2009), ChemMedChem, 4, 1806-1809.
[Degenhardt 2010] Degenhardt, Y.; Lampkin, T. Targeting Polo-like kinase in cancer therapy (2010), Clin. Cancer Res., 16, 384-389.
[Li 2010] Li, Z.; Umeyama, T.; Li, Z.; Wang, C.C. Polo-like kinase guides cytokinesis in Trypanosoma brucei through an indirect means (2010), Eukaryot. Cell, 9, 705-716.
[Chopra 2010] Chopra, P.; Sethi, G.; Dastidar, S.G.; Ray, A. Polo-like kinase inhibitors: an emerging opportunity for cancer therapeutics (2010), Expert Opin. Investig. Drugs, 19, 27-43.
[Shi 2010] Shi, W.; Alajez, N.M.; Bastianutto, C.; Hui, A.B.; Mocanu, J.D.; Ito, E.; Busson, P.; Lo, K.W.; Ng, R.; Waldron, J.; OSullivan, B.; Liu, F.F. Significance of Plk1 regulation by miR-100 in human nasopharyngeal cancer (2010), Int. J. Cancer, 126, 2036-2048.
[Long 2010] Long, T.; Cailliau, K.; Beckmann, S.; Browaeys, E.; Trolet, J.; Grevelding, C.G.; Dissous, C. Schistosoma mansoni Polo-like kinase 1: A mitotic kinase with key functions in parasite reproduction (2010), Int. J. Parasitol., 40, 1075-1086.
[Draghetti 2009] Draghetti, C.; Salvat, C.; Zanoguera, F.; Curchod, M.L.; Vignaud, C.; Peixoto, H.; Di Cara, A.; Fischer, D.; Dhanabal, M.; Andreas, G.; Abderrahim, H.; Rommel, C.; Camps, M. Functional whole-genome analysis identifies polo-like kinase 2 and poliovirus receptor as essential for neuronal differentiation upstream of the negative regulator alphaB-crystallin (2009), J. Biol. Chem., 284, 32053-32065.
[Beria 2010] Beria, I.; Ballinari, D.; Bertrand, J.A.; Borghi, D.; Bossi, R.T.; Brasca, M.G.; Cappella, P.; Caruso, M.; Ceccarelli, W.; Ciavolella, A.; Cristiani, C.; Croci, V.; De Ponti, A.; Fachin, G.; Ferguson, R.D.; Lansen, J.; Moll, J.K.; Pesenti, E.; Posteri, H.; Perego, R.; Rocchetti, M.; Storici, P.; Volpi, D. Identification of 4,5-dihydro-1H-pyrazolo[4,3-h]quinazoline derivatives as a new class of orally and selective Polo-like kinase 1 inhibitors (2010), J. Med. Chem., 53, 3532-3551.
[Sillibourne 2010] Sillibourne, J.E.; Tack, F.; Vloemans, N.; Boeckx, A.; Thambirajah, S.; Bonnet, P.; Ramaekers, F.C.; Bornens, M.; Grand-Perret, T. Autophosphorylation of polo-like kinase 4 and its role in centriole duplication (2010), Mol. Biol. Cell, 21, 547-561.
[Benoit 2010] Benoit, D.S.; Henry, S.M.; Shubin, A.D.; Hoffman, A.S.; Stayton, P.S. pH-responsive polymeric sirna carriers sensitize multidrug resistant ovarian cancer cells to doxorubicin via knockdown of polo-like kinase 1 (2010), Mol. Pharm., 7, 442-455.
[Schmit 2010] Schmit, T.L.; Ledesma, M.C.; Ahmad, N. Modulating polo-like kinase 1 as a means for cancer chemoprevention (2010), Pharm. Res., 27, 989-998.
[Caruso 2012] Caruso, M.; Valsasina, B.; Ballinari, D.; Bertrand, J.; Brasca, M.G.; Caldarelli, M.; Cappella, P.; Fiorentini, F.; Gianellini, L.M.; Scolaro, A.; Beria, I. 5-(2-amino-pyrimidin-4-yl)-1H-pyrrole and 2-(2-amino-pyrimidin-4-yl)-1,5,6,7-tetrahydro-pyrrolo[3,2-c]pyridin-4-one derivatives as new classes of selective and orally available Polo-like kinase 1 inhibitors (2012), Bioorg. Med. Chem. Lett., 22, 96-101.
[Bowers 2013] Bowers, S.; Truong, A.P.; Ye, M.; Aubele, D.L.; Sealy, J.M.; Neitz, R.J.; Hom, R.K.; Chan, W.; Dappen, M.S.; Galemmo, R.A.; Konradi, A.W.; Sham, H.L.; Zhu, Y.L.; Beroza, P.; Tonn, G.; Zhang, H.; Hoffman, J.; Motter, R.; Fauss, D.; Tanaka, P.; Bova, M.P.; Ren, Z.; Tam, D.; Ruslim, L.; Baker, J.; Pandya, D.; Diep, L.; F, F.i. Design and synthesis of highly selective, orally active Polo-like kinase-2 (Plk-2) inhibitors (2013), Bioorg. Med. Chem. Lett., 23, 2743-2749.
[Chen 2015] Chen, D.X.; Huang, J.; Liu, M.; Xu, Y.G.; Jiang, C. Design, synthesis, and evaluation of non-ATP-competitive small-molecule polo-like kinase 1 (Plk1) inhibitors (2015), Arch. Pharm., 348, 2-9.
[Liu 2015] Liu, M.; Huang, J.; Chen, D.X.; Jiang, C. Identification of indole-3-carboxylic acids as non-ATP-competitive Polo-like kinase 1 (Plk1) inhibitors (2015), Bioorg. Med. Chem. Lett., 25, 431-434.
[Berg 2016] Berg, A.; Berg, T. Inhibitors of the polo-Box domain of polo-like kinase 1 (2016), ChemBioChem, 17, 650-656.
[Chauhan 2019] Chauhan, S.; Samanta, S.; Sharma, N.; Thakur, J.K.; Dev, K.; Sourirajan, A. Saccharomyces cerevisiae polo-like kinase, Cdc5 exhibits ATP-dependent Mg2+-enhanced kinase activity in vitro (2019), Heliyon, 5, e03050 .
[Long 2016] Long, T.; Neitz, R.J.; Beasley, R.; Kalyanaraman, C.; Suzuki, B.M.; Jacobson, M.P.; Dissous, C.; McKerrow, J.H.; Drewry, D.H.; Zuercher, W.J.; Singh, R.; Caffrey, C.R. Structure-bioactivity relationship for benzimidazole thiophene inhibitors of polo-like kinase 1 (PLK1), a potential drug target in Schistosoma mansoni (2016), PLoS Negl. Trop. Dis., 10, e0004356 .